Causal activity model. Organism: Mus musculus.

1. activity of Ext1 [PMID 29700203]
   is causally upstream of or within step 2 (epithelium development) [PMID 29700203] (stratification and differentiation defects of the multilayered squamous epithelium)
2. epithelium development
   part of: stomach development [PMID 29700203]
3. activity of Ext1 [PMID 29700203]
   is causally upstream of or within step 4 (gene expression) [PMID 29700203]
4. gene expression
   part of: fibroblast growth factor receptor signaling pathway [PMID 29700203]
5. activity of Ext1 [PMID 29700203]
   is causally upstream of or within step 6 (protein-containing complex assembly) [PMID 29700203] (diminished assembly of Fgf10 and Fgfr2b)
6. protein-containing complex assembly
   part of: fibroblast growth factor receptor signaling pathway [PMID 29700203]
7. activity of Ext1 [PMID 29700203]
   is causally upstream of or within step 8 (glandular epithelial cell differentiation) [PMID 29700203]
8. glandular epithelial cell differentiation
   part of: stomach development [PMID 29700203]
9. activity of Ext1 [PMID 29700203]
   is causally upstream of or within step 10 (fibroblast growth factor receptor signaling pathway) [PMID 29700203] (Fgf signaling)
10. fibroblast growth factor receptor signaling pathway
   part of: glandular epithelial cell differentiation [PMID 29700203]
11. activity of Ext1 [PMID 29700203]
   is causally upstream of or within stomach development [PMID 29700203] (stomach hypoplasia)
12. activity of Ext1 [PMID 29700203]
   is causally upstream of or within step 13 (BMP signaling pathway) [PMID 29700203]
13. BMP signaling pathway
   part of: stomach development [PMID 29700203]
14. activity of Ext1 [PMID 29700203]
   is causally upstream of or within step 15 (smoothened signaling pathway) [PMID 29700203]
15. smoothened signaling pathway
   part of: stomach development [PMID 29700203]

Gene products: Ext1

Model: Ext1 mouse PMID:29700203